oligopeptide transport system permease protein
KEGG ortholog K15581
Symbol: oppB

[Pathways]
- beta-Lactam resistance (map01501)
- ABC transporters (map02010)
- Quorum sensing (map02024)

[Functional classification]
- KEGG Orthology (KO) > Brite Hierarchies > Protein families: signaling and cellular processes > Transporters
- Transporters > ABC transporters, prokaryotic type > Peptide and nickel transporters > Oligopeptide transporter

[Genes in model organisms]
- Escherichia coli K-12 MG1655: oppB
- Bacillus subtilis subsp. subtilis 168: oppB
- Mycobacterium tuberculosis H37Rv: dppB

[Cross-references]
- COG: COG0601
- TC: 3.A.1.5

[References]
- Doeven MK et al. Probing receptor-translocator interactions in the oligopeptide ABC transporter by fluorescence correlation spectroscopy. Biophys J 94:3956-65 (2008) doi:10.1529/biophysj.107.120964
- Medrano MS et al. Regulators of expression of the oligopeptide permease A proteins of Borrelia burgdorferi. J Bacteriol 189:2653-9 (2007) doi:10.1128/JB.01760-06
- Hiron A et al. Only one of four oligopeptide transport systems mediates nitrogen nutrition in Staphylococcus aureus. J Bacteriol 189:5119-29 (2007) doi:10.1128/JB.00274-07
- Doeven MK et al. The binding specificity of OppA determines the selectivity of the oligopeptide ATP-binding cassette transporter. J Biol Chem 279:32301-7 (2004) doi:10.1074/jbc.M404343200
